5'-nucleotidase (gene NT5E, UniProt P21589, HMDBP00001, locus 6q14-q21); also called 5'-NT, CD73 antigen, Ecto-5'-nucleotidase

Organism: Homo sapiens
EC: 3.1.3.35, 3.1.3.5, 3.1.3.89, 3.1.3.91, 3.1.3.99
Location: Cell membrane; Lipid-anchor; GPI-anchor
General function: Involved in hydrolase activity
Specific function: Hydrolyzes extracellular nucleotides into membrane permeable nucleosides.
Domains: 5_nucleotid_C (PF02872), Metallophos (PF00149)

Reactions:
A 5'-ribonucleotide + Water = a ribonucleoside + Phosphate (experimental data)
reaction R00183 (experimental data)
reaction R00511 (experimental data)
reaction R00963 (experimental data)
reaction R01126 (experimental data)
reaction R01227 (experimental data)
reaction R01569 (experimental data)
reaction R01664 (experimental data)
reaction R01968 (experimental data)
reaction R02088 (experimental data)
reaction R02323 (experimental data)
reaction R02719 (experimental data)
reaction R03346 (experimental data)

Pathways:
Nicotinate and nicotinamide metabolism (map00760); Purine metabolism (map00230); Pyrimidine metabolism (map00240)

Associated metabolites:
Pentoxifylline (PMID 11752352, 16426349); Cytarabine (PMID 19842938); Water; Phosphate; Adenosine monophosphate; Adenosine; Cytidine monophosphate; Cytidine; Uridine 5'-monophosphate; Uridine; Inosinic acid; Inosine; Guanosine monophosphate; Guanosine; 5-Thymidylic acid; Thymidine; dCMP; Deoxycytidine; 2'-Deoxyguanosine 5'-monophosphate; Deoxyguanosine; Deoxyadenosine monophosphate; Deoxyadenosine; Nicotinamide ribotide; Nicotinamide riboside; Xanthylic acid; Xanthosine; Nicotinic acid mononucleotide; Nicotinic acid ribonucleoside

Gene Ontology:
Biological process: purine nucleobase metabolic process; purine nucleotide catabolic process; pyrimidine nucleobase metabolic process; pyrimidine nucleoside catabolic process; adenosine biosynthetic process; AMP catabolic process; negative regulation of inflammatory response; purine nucleotide biosynthetic process; DNA metabolic process
Cellular component: cytoplasm; anchored to membrane; extracellular vesicular exosome; plasma membrane
Function: cation binding; hydrolase activity; catalytic activity; nucleotide binding; binding; hydrolase activity, acting on ester bonds; metal ion binding; ion binding
Molecular function: 5'-nucleotidase activity; ferrous iron binding; nucleotide binding
Process: metabolic process; nitrogen compound metabolic process; cellular nitrogen compound metabolic process; nucleobase, nucleoside, nucleotide and nucleic acid metabolic process; nucleobase, nucleoside and nucleotide metabolic process; nucleoside phosphate metabolic process; nucleotide metabolic process; nucleotide catabolic process

References:
PMID 2129526, PMID 14574404, PMID 8566797, PMID 2173922, PMID 19159218, PMID 19349973